HLA-DRB3 (major histocompatibility complex, class II, DR beta 3)
Signalling relations curated in SPIKE. Organism: Homo sapiens.

- Interacts with: HLA-DRA (IP) [PMID 16189514]